Pyroptosis contributes to interstitial fibrosis
New Insights into the Mechanisms of Pyroptosis and Implications for Diabetic Kidney Disease. Jinwen Lin, et al. Int J Mol Sci. 2020 Oct;21(19):7057. PMC7583981, F5

Pyroptosis contributes to interstitial fibrosis. Pyroptosis owing to chronic exposure to diabetic substrates results in cell death, renal inflammation and renal injury. The pathogenic cycle, consisting of the canonical pyroptosis pathway and the TGF-β/Smad signalling pathway, has been proved to stimulate the progress of renal fibrosis. Meanwhile, NLRP3 inflammasome mediates activation of the p38MAPK signalling pathway, regulating the accumulation of fibronectin. Eventually, the crosslink between these pathways increases the production α-SMA, collagen, fibronectin and vimentin, and the accumulation of the ECM, playing a pro-fibrogenic role. Pro-inflammatory cytokines IL-18 from pyroptosis pathway also shows the pro-fibrogenic effect in DKD. Smad, drosophila mothers against decapentaplegic; MAPK, mitogen-activated protein kinase; DKD, diabetic kidney disease; α-SMA, α-smooth muscle actin.

Possible Homo sapiens genes, matched automatically to the figure's text: SMAD2, SMAD3, SMAD4, NLRP3, IL18
Possible Mus musculus genes, matched automatically to the figure's text: Smad2, Smad3, Smad4, Nlrp3, Il18
